Relations of Homo sapiens HMGB3 in Comparative Toxicogenomics Database, through Pathway Commons
This database curates links between chemicals and genes. Its gene-to-gene pairs are inferred by rule, often only because both genes are linked to the same chemical, so the cited papers may not show a direct effect.

HMGB3 has its expression controlled by TGFB1 [PMID 30165855].
HMGB3 has its state changed by AQP7 [PMID 11972053, 32406909]; AQP9 [PMID 11972053, 19341753, 32406909]; AS3MT [PMID 28537708, 32406909]; CTSL [PMID 23968587, 32406909]; GSTO1 [PMID 16930657, 32406909]; OGA; PNP [PMID 12928150, 19248796, 32406909]; SLCO1B1 [PMID 16479312, 32406909].
HMGB3 is affected by 17beta-estradiol [PMID 30165855]; 2,3,7,8-tetrachlorodibenzodioxine [PMID 22574217]; 2,4-dibromophenyl 2,4,6-tribromophenyl ether [PMID 31675489]; 2-methylcholine [PMID 21179406]; Copper [PMID 20971185]; N(alpha)-methyl-L-tryptophan [PMID 31054353]; acrolein [PMID 32699268]; acrylamide [PMID 30807115, 32763439]; aldehyde [PMID 25014914]; all-trans-retinoic acid [PMID 33167477]; alpha-pinene [PMID 32699268]; aristolochic acid A [PMID 33212167]; arsenite(3-) [PMID 32406909]; benzo[a]pyrene [PMID 26238291, 27901495]; benzo[a]pyrene diol epoxide I [PMID 20382639]; bisphenol A [PMID 29275510, 33221593, 33670352, 37567409]; butanal [PMID 26079696]; cisplatin [PMID 25270620, 27392435]; cobalt dichloride [PMID 19376846, 24386269]; copper(II) sulfate [PMID 19549813]; cyclosporin A [PMID 25562108, 27989131]; dicrotophos [PMID 28302478]; entinostat [PMID 27188386]; enzyme inhibitor [PMID 23301498]; geraniol [PMID 27683099].
HMGB3 is affected by isobutanol [PMID 29432896]; ivermectin [PMID 32959892]; leflunomide [PMID 28988120]; menadione [PMID 20044591]; ozone [PMID 32699268]; pentanal [PMID 26079696]; potassium chromate [PMID 22714537]; propanal [PMID 26079696]; ribonucleotide; sodium arsenite [PMID 28595984, 34032870]; sunitinib [PMID 31533062]; tunicamycin [PMID 22378314]; valproic acid [PMID 20546886, 23179753, 25979313, 27188386, 28001369, 29154799]; volatile organic compound [PMID 32699268]; zoledronic acid [PMID 24714768].
HMGB3 is in a complex with G3BP1.